SPAG7 (Homo sapiens): relations recorded in Comparative Toxicogenomics Database
Pathway Commons computed the links between genes from records about chemicals. Many just mean that two genes share a chemical or a treatment in the cited papers.

SPAG7 has its state changed by OGA.
SPAG7 is affected by CGP 52608 [PMID 28238834]; Cuprizon [PMID 34122009]; FR900359 [PMID 37730182]; Lactic Acid [PMID 30851411]; N(alpha)-methyl-L-tryptophan [PMID 31054353]; Vitamin E [PMID 19244175]; bisphenol A [PMID 25047013, 33221593, 37567409]; caffeine [PMID 35688186]; cannabidiol [PMID 34122009]; copper(II) sulfate [PMID 19549813]; dexamethasone [PMID 25047013]; diazinon [PMID 22964155]; doxorubicin [PMID 29803840]; enzyme inhibitor [PMID 23301498]; hexadecanoic acid [PMID 28073184]; ivermectin [PMID 32959892]; paraquat [PMID 35182771]; rotenone [PMID 33512557]; urethane [PMID 28818685]; valproic acid [PMID 23179753, 25979313, 29154799].
SPAG7 is in a complex with RORA.